MNXR111824: R08269

Reaction: 4-Hydroxy-N-desmethyltamoxifen = afimoxifene
Not balanced or not checked.
Compounds:
- 4-Hydroxy-N-desmethyltamoxifen (MNXM6109; chebi:80555), C25H27NO2, charge 0, SMILES CC/C(C1=CC=CC=C1)=C(\C1=CC=C(O)C=C1)C1=CC=C(OCCNC)C=C1
- afimoxifene (MNXM6155; chebi:44616), C26H29NO2, charge 0, SMILES CC/C(C1=CC=CC=C1)=C(\C1=CC=C(O)C=C1)C1=CC=C(OCCN(C)C)C=C1
EC numbers: 1.14.14.-; 1.14.14.1 (unspecific monooxygenase)

The same reaction in each source database:
- KEGG R08269: Hydroxytamoxifen <=> Endoxifen
- ModelSEED rxn11797 (R08269): Hydroxytamoxifen = Endoxifen
